Ortholog: RAS guanyl-releasing protein 2
KEGG ortholog K12361
Symbol: RASGRP2

Pathways:
- MAPK signaling pathway (map04010)
- Ras signaling pathway (map04014)
- Rap1 signaling pathway (map04015)
- Chemokine signaling pathway (map04062)
- Platelet activation (map04611)
- Pathways in cancer (map05200)

Diseases:
- Bleeding disorder platelet-type (H01235)

Genes in model organisms:
- Homo sapiens (human): RASGRP2
- Mus musculus (house mouse): Rasgrp2
- Rattus norvegicus (rat): Rasgrp2
- Danio rerio (zebrafish): rasgrp2, LOC797658

Cross-references:
- GO: 0005085

References:
- Clyde-Smith J et al. Characterization of RasGRP2, a plasma membrane-targeted, dual specificity Ras/Rap exchange factor. J Biol Chem 275:32260-7 (2000) doi:10.1074/jbc.M006087200
